C1b-C1b:C5a+*-*+C6a:N1a-N1a
KEGG reaction class RC02815 (atom-type changes at the reaction centre, the different atoms and the matched atoms)

[Substrate-product pairs]
- Glycine / 5-Aminolevulinate

[Reactions]
- Succinyl-CoA + Glycine <=> 5-Aminolevulinate + CoA + CO2 (R00830)

[Pathways]
- Glycine, serine and threonine metabolism (rn00260)
- Porphyrin metabolism (rn00860)
- Metabolic pathways (rn01100)
- Biosynthesis of secondary metabolites (rn01110)
- Biosynthesis of cofactors (rn01240)

[Orthologs]
- 5-aminolevulinate synthase [EC:2.3.1.37] (K00643)
